Automatic matches of the figure's words to Homo sapiens gene names (unchecked): GGCT, LAP, GSR, GSS, PGD, SRM, SMS, RRM1, MOS, PC, PID1, CD2, CHP1

Caption: The Biochemical network of enriched pathway based on KEGG database: (A) Glutathione metabolism, (B) Glycerophospholipid metabolism. C00025: L-Glutamic acid, C00051: Glutathione, C00077: Ornithine, C00315: Spermidine, C04230: LysoPC(P-16:0), C00670: Glycerophosphocholine
Paper: Parallel metabolomic and transcriptomic profiling reveals the cytotoxic mechanism of protein-bound uremic toxin p-cresol sulfate via disruption of glutathione and glycerophospholipid metabolism in MC3T3-E1 osteoblasts. Qiong Wu, et al. BMC Nephrol. 2026;27(NA). PMC13270783, F14
Pathway figure: Biochemical network of enriched pathway based on KEGG database: (A) Glutathione metabolism, (B) Glycerophospholipid metabolism
